Leigh syndrome , French Canadian type
Organism: Homo sapiens
Source: DisGeNet, disease

Members (2):
1. LRPPRC, SURF1